MNXR160504: Transport of 1-Dihomo-Linolenoylglycerophosphoethanolamine (20:3, Delta 8, 11, 14)

Reaction: H(+) [side 1] + ADP [side 1] + 1-Dihomo-Linolenoylglycerophosphoethanolamine (20:3, Delta 8, 11, 14) [side 2] + phosphate [side 1] = ATP [side 1] + 1-Dihomo-Linolenoylglycerophosphoethanolamine (20:3, Delta 8, 11, 14) [side 1] + H2O [side 1]
Mass and charge balanced. Transport between compartments.
Compounds:
- H(+) (MNXM1; mnx:PROTON), H, charge 1, SMILES [H+]
- ADP (MNXM40333; chebi:456216), C10H12N5O10P2, charge -3, SMILES NC1=NC=NC2=C1N=CN2[C@@H]1O[C@H](COP(=O)([O-])OP(=O)([O-])[O-])[C@@H](O)[C@H]1O
- 1-Dihomo-Linolenoylglycerophosphoethanolamine (20:3, Delta 8, 11, 14) (MNXM744828; biggM:pedh203_hs), C25H46NO7P, charge 0, SMILES CCCCC/C=C\C/C=C\C/C=C\CCCCCCC(=O)OCC(O)COP(=O)([O-])OCC[NH3+]
- phosphate (MNXM9; chebi:43474), HO4P, charge -2, SMILES [H]OP(=O)([O-])[O-]
- ATP (MNXM3; chebi:30616), C10H12N5O13P3, charge -4, SMILES NC1=NC=NC2=C1N=CN2[C@@H]1O[C@H](COP(=O)([O-])OP(=O)([O-])OP(=O)([O-])[O-])[C@@H](O)[C@H]1O
- H2O (WATER; mnx:WATER), H2O, charge 0, SMILES [H]O[H]

The same reaction in each source database:
- BiGG PEDH203_HSABCt (Transport of 1-Dihomo-Linolenoylglycerophosphoethanolamine (20:3, Delta 8, 11, 14)): ADP C10H12N5O10P2 [cytosol] + H+ [cytosol] + Phosphate [cytosol] + 1-Dihomo-Linolenoylglycerophosphoethanolamine (20:3, Delta 8, 11, 14) [extracellular] = ATP C10H12N5O13P3 [cytosol] + H2O H2O [cytosol] + 1-Dihomo-Linolenoylglycerophosphoethanolamine (20:3, Delta 8, 11, 14) [cytosol]
